taxoid C-13 O-(3-amino-3-phenylpropanoyl)transferase
Rhea reaction RHEA:42488

Enzyme classification: EC 2.3.1.320, taxoid C-13 O-(3-amino-3-phenylpropanoyl)transferase
Equation: baccatin III + (3R)-3-amino-3-phenylpropanoyl-CoA = 3'-N-debenzoyl-2'-deoxytaxol + CoA
Left side:
- baccatin III: CHEBI:32898; formula C31H38O11, charge 0; SMILES CC(=O)O[C@H]1C(=O)[C@@]2(C)[C@H]([C@H](OC(=O)c3ccccc3)[C@]3(O)C[C@H](O)C(C)=C1C3(C)C)[C@]1(OC(C)=O)CO[C@@H]1C[C@@H]2O
- (3R)-3-amino-3-phenylpropanoyl-CoA [(3R)-3-ammonio-3-phenylpropanoyl-CoA(3−)]: CHEBI:79188; formula C30H42N8O17P3S, charge -3; SMILES CC(C)(COP(=O)([O-])OP(=O)([O-])OC[C@H]1O[C@@H](n2cnc3c(N)ncnc32)[C@H](O)[C@@H]1OP(=O)([O-])[O-])[C@@H](O)C(=O)NCCC(=O)NCCSC(=O)C[C@@H]([NH3+])c1ccccc1
Right side:
- 3'-N-debenzoyl-2'-deoxytaxol [3'-N-debenzoyl-2'-deoxytaxol(1+)]: CHEBI:79186; formula C40H48NO12, charge 1; SMILES CC(=O)O[C@H]1C(=O)[C@@]2(C)C([C@H](OC(=O)c3ccccc3)[C@]3(O)C[C@H](OC(=O)C[C@@H]([NH3+])c4ccccc4)C(C)=C1C3(C)C)[C@]1(OC(C)=O)CO[C@@H]1C[C@@H]2O
- CoA [coenzyme A(4−)]: CHEBI:57287; formula C21H32N7O16P3S, charge -4; SMILES CC(C)(COP(=O)([O-])OP(=O)([O-])OC[C@H]1O[C@@H](n2cnc3c(N)ncnc32)[C@H](O)[C@@H]1OP(=O)([O-])[O-])[C@@H](O)C(=O)NCCC(=O)NCCS
Reaction SMILES (left to right): [H][C@]12[C@H](OC(=O)C3=CC=CC=C3)[C@]3(O)C[C@H](O)C(C)=C([C@@H](OC(C)=O)C(=O)[C@]1(C)[C@@H](O)C[C@H]1OC[C@]12OC(C)=O)C3(C)C.CC(C)(COP(=O)([O-])OP(=O)([O-])OC[C@H]1O[C@@H](N2C=NC3=C2N=CN=C3N)[C@H](O)[C@@H]1OP(=O)([O-])[O-])[C@@H](O)C(=O)NCCC(=O)NCCSC(=O)C[C@@H]([NH3+])C1=CC=CC=C1>>CC(=O)O[C@H]1C(=O)[C@@]2(C)C([C@H](OC(=O)C3=CC=CC=C3)[C@]3(O)C[C@H](OC(=O)C[C@@H]([NH3+])C4=CC=CC=C4)C(C)=C1C3(C)C)[C@]1(OC(C)=O)CO[C@@H]1C[C@@H]2O.CC(C)(COP(=O)([O-])OP(=O)([O-])OC[C@H]1O[C@@H](N2C=NC3=C2N=CN=C3N)[C@H](O)[C@@H]1OP(=O)([O-])[O-])[C@@H](O)C(=O)NCCC(=O)NCCS
Status: approved, chemically balanced.
Gene Ontology function: GO:0102922 phenylpropanoyltransferase activity
Cross-references: MetaCyc RXN-8857; KEGG R08172

Enzymes curated in Swiss-Prot (2 proteins, 2 organisms):
- Taxus chinensis (Chinese yew) (Taxus wallichiana var. chinensis): BAPT, Baccatin III:3-amino-3-phenylpropanoyltransferase (L7RYA3; physiological direction left-to-right; experimental; PMID:37897038, PMID:38271490)
- Taxus cuspidata (Japanese yew): BAPT, Baccatin III:3-amino-3-phenylpropanoyltransferase (Q8H2B5; physiological direction left-to-right; experimental; PMID:12232048)

Literature: PMID:16137660, PMID:12089320, PMID:12232048
